Reactions and enzymes of one metabolic pathway
1. sorbitol 6-phosphate + H2O = sorbitol + phosphate
   enzyme: glycerol-1-phosphatase (EC 3.1.3.21) [Homo sapiens PGP; Mus musculus Pgp; Saccharomyces cerevisiae S288C GPP1, GPP2; Arabidopsis thaliana GPP1, GPP2, SGPP]; inositol-phosphate phosphatase (EC 3.1.3.25) [Homo sapiens IMPA1, IMPA2; Mus musculus Impa1, Impa2; Saccharomyces cerevisiae S288C INM1, INM2; Escherichia coli K-12 suhB; Arabidopsis thaliana HISN7, IMPL1, VTC4; Bacillus subtilis subsp. subtilis str. 168 suhB]; N-acylneuraminate-9-phosphatase (EC 3.1.3.29) [Homo sapiens NANP; Mus musculus Nanp]; sorbitol-6-phosphatase (EC 3.1.3.50) [Saccharomyces cerevisiae S288C PYP1; Escherichia coli K-12 hxpA, hxpB]; sugar-terminal-phosphatase (EC 3.1.3.58)
   note: natural substrates
   ids: KEGG R02866; MetaCyc SORBITOL-6-PHOSPHATASE-RXN; SABIO-RK 2730; BRENDA BR10691,BS360905,BS364543,BS83118
2. alpha-D-glucose 6-phosphate = beta-D-fructofuranose 6-phosphate
   enzyme: glucose-6-phosphate isomerase (EC 5.3.1.9) [Homo sapiens GPI; Mus musculus Gpi; Saccharomyces cerevisiae S288C PGI1; Escherichia coli K-12 pgi; Arabidopsis thaliana PGI1, PGIC; Bacillus subtilis subsp. subtilis str. 168 pgi]
   note: reversible; natural substrates
   ids: KEGG R02740; MetaCyc PGLUCISOM-RXN; BRENDA BR240
3. D-sorbitol 6-phosphate + NADP+ = D-glucose 6-phosphate + NADPH + H+
   enzyme: aldose-6-phosphate reductase (NADPH) (EC 1.1.1.200)
   note: natural substrates
   ids: KEGG R00834; MetaCyc ALDOSE-6-PHOSPHATE-REDUCTASE-NADPH-RXN; BRENDA BR33664,BS404835
Gene names in square brackets are Swiss-Prot proteins with that EC number.

Pathway: D-sorbitol biosynthesis I (MetaCyc pathway; reactions matched in BKMS-react)